Relations of Homo sapiens 1-alkyl 2-acylglycerol 3-phosphate in Recon X, through Pathway Commons
Pathway Commons derived these pairs by rule from the database's reactions. Any PMIDs belong to those reactions, and may not test the pair.

1-alkyl 2-acylglycerol 3-phosphate is produced from 1-alkylglycerone 3-phosphate(2-).
1-alkyl 2-acylglycerol 3-phosphate is used to produce 1-alkyl-2-acyl-sn-glycerol.